Caption: Use of promiscuous enzymes for constructing nonnative, created pathways. (A) A schematic illustration of enzyme promiscuity. (B) Use of promiscuous enzymes that are functional in the 1,4-butanediol biosynthetic pathway and employed for use in the 1,5-pentanediol biosynthetic pathway.
Paper: Designing Microbial Cell Factories for the Production of Chemicals. Jae Sung Cho, et al. JACS Au. 2022 Aug 22;2(8):1781-1799. PMC9400054, F5
Pathway figure: Designing Microbial Cell Factories for the Production of Chemicals
